EC 1.14.15.36: sterol 14alpha-demethylase (ferredoxin) (BRENDA)
Reaction: + 2 reduced ferredoxin [iron-sulfur] cluster + 2 H+ + = + + 2 oxidized ferredoxin [iron-sulfur] cluster +
Synonyms: CYP51, G419_21379, sterol demethylase 450
MetaCyc pathways: sterol biosynthesis (methylotrophs)

Jackson, C.J.; Lamb, D.C.; Marczylo, T.H.; Warrilow, A.G.; Manning, N.J.; Lowe, D.J.; Kelly, D.E.; Kelly, S.L. A novel sterol 14alpha-demethylase/ferredoxin fusion protein (MCCYP51FX) from Methylococcus capsulatus represents a new class of the cytochrome P450 superfamily (2002), J. Biol. Chem., 277, 46959-46965.
Organisms: Methylococcus capsulatus
Protein: natural fusion protein of enzyme and ferredoxin
Substrates and products: lanosterol + [reduced NADPH-hemoprotein reductase] + O2 -> ? + formate + [oxidized NADPH-hemoprotein reductase] + H2O (activity depends on presence of natural fusion protein ferredoxin)
Metals and ions: Iron (3.9 molecules per enzyme molecule, 3Fe-4S center of ferredoxin component, one iron molecule bound to heme)
Subunits: dodecamer (x * 62000, SDS-PAGE, recombinant enzyme)
Molecular weight: 62000 Da (x * 62000, SDS-PAGE, recombinant enzyme); 706000 Da (gel filtration)

Ke, X.; Ding, G.; Ma, B.; Liu, Z.; Zhang, J.; Zheng, Y. Characterization of a novel CYP51 from Rhodococcus triatomae and its NADH-ferredoxin reductase-coupled application in lanosterol 14alpha-demethylation (2017), Process Biochem., 62, 59-68 .
Organisms: Rhodococcus triatomae, Rhodococcus triatomae BKS 15-14
Protein: M2UZT3 [Rhodococcus triatomae, Rhodococcus triatomae BKS 15-14]
Substrates and products: hydroxylanosterol + 2 reduced ferredoxin [iron-sulfur] cluster + 2 H+ + O2 -> oxolanosterol + 2 oxidized ferredoxin [iron-sulfur] cluster + 2 H2O [Rhodococcus triatomae, Rhodococcus triatomae BKS 15-14]; lanosterol + 2 reduced ferredoxin [iron-sulfur] cluster + 2 H+ + O2 -> hydroxylanosterol + 2 oxidized ferredoxin [iron-sulfur] cluster + H2O [Rhodococcus triatomae, Rhodococcus triatomae BKS 15-14]; lanosterol + 6 reduced ferredoxin [iron-sulfur] cluster + 6 H+ + 3 O2 -> 4,4-dimethylzymosterol + formate + 6 oxidized ferredoxin [iron-sulfur] cluster + 4 H2O [Rhodococcus triatomae, Rhodococcus triatomae BKS 15-14]; exogenous electron donor systems, Fdx-FdR i.e. Acinetobacter sp. OC4 ferredoxin and ferredoxin reductase, Fld-FdR2 i.e. Escherichia coli flavodoxin and flavodoxin reductase, and Nocardia farcinica iron-sulfur containing NADPH-P450 reductase NfFdR can be used. Fdx-FdR is the most efficient electron donor [Rhodococcus triatomae, Rhodococcus triatomae BKS 15-14]; oxolanosterol + 2 reduced ferredoxin [iron-sulfur] cluster + 2 H+ + O2 -> 4,4-dimethylzymosterol + formate + 2 oxidized ferredoxin [iron-sulfur] cluster + H2O [Rhodococcus triatomae, Rhodococcus triatomae BKS 15-14]
Subunits: x * 54000, SDS-PAGE [Rhodococcus triatomae]
Crystal structure: homoology modeling of structure [Rhodococcus triatomae]
Cloning: expression in Escherichia coli [Rhodococcus triatomae]
Names used: CYP51 [Rhodococcus triatomae]; G419_21379 [Rhodococcus triatomae]

Jackson, C.J.; Lamb, D.C.; Marczylo, T.H.; Parker, J.E.; Manning, N.L.; Kelly, D.E.; Kelly, S.L. Conservation and cloning of CYP51 a sterol 14 alpha-demethylase from Mycobacterium smegmatis (2003), Biochem. Biophys. Res. Commun., 301, 558-563 .
Organisms: Mycolicibacterium smegmatis
Substrates and products: lanosterol + 6 reduced ferredoxin [iron-sulfur] cluster + 6 H+ + 3 O2 -> ? + formate + 6 oxidized ferredoxin [iron-sulfur] cluster + 4 H2O
Cofactors: cytochrome P450 (the oxidized absolute spectrum of the purified CYP51, in the absence of substrate, shows a Soret band at 417 nm and alpha-, beta-, and delta-bands at 569, 535, and 369 nm)
Function: physiological function (the protein binds azole antifungals with high affinity and the rank order based on affinity matches the ranked order for microbiological sensitivity of the organism)
Subunits: x * 51600, SDS-PAGE
Names used: CYP51

McLean, K.J.; Warman, A.J.; Seward, H.E.; Marshall, K.R.; Girvan, H.M.; Cheesman, M.R.; Waterman, M.R.; Munro, A.W. Biophysical characterization of the sterol demethylase P450 from Mycobacterium tuberculosis, its cognate ferredoxin, and their interactions (2006), Biochemistry, 45, 8427-8443 .
Organisms: Mycobacterium tuberculosis, Mycobacterium tuberculosis H37Rv
Protein: cyp51 (P9WPP9) [Mycobacterium tuberculosis, Mycobacterium tuberculosis H37Rv]
Natural substrates and products: estriol + 6 reduced ferredoxin [iron-sulfur] cluster + 6 H+ + 3 O2 -> ? + formate + 6 oxidized ferredoxin [iron-sulfur] cluster + 4 H2O [Mycobacterium tuberculosis, Mycobacterium tuberculosis H37Rv]
Cofactors: Ferredoxin [Mycobacterium tuberculosis]; heme (heme-iron reduction is the rate limiting step in catalysis. Protonation of the cysteinate ligand to the ferrous CYP51 underlies the collapse of the Fe(II)-CO adduct of the enzyme from its P450 to its P420 form. The protonation is reversible and the rate of P420 formation is substantially retarded in the estriol-bound form of CYP51) [Mycobacterium tuberculosis]
Metals and ions: Iron [Mycobacterium tuberculosis]
Cloning: expression in Escherichia coli [Mycobacterium tuberculosis]
Purification: recombinant protein [Mycobacterium tuberculosis]
Names used: CYP51 [Mycobacterium tuberculosis]; sterol demethylase 450 [Mycobacterium tuberculosis]

Choi, K.Y.; Jung, E.O.; Jung, D.H.; Pandey, B.P.; Lee, N.; Yun, H.; Park, H.Y.; Kim, B.G. Novel iron-sulfur containing NADPH-reductase from Nocardia farcinica IFM10152 and fusion construction with CYP51 lanosterol demethylase (2012), Biotechnol. Bioeng., 109, 630-636 .
Organisms: Nocardia farcinica, Nocardia farcinica IFM 10152
Protein: cyp51 (Q5YWK5) [Nocardia farcinica, Nocardia farcinica IFM 10152]
Substrates and products: lanosterol + 6 reduced ferredoxin [iron-sulfur] cluster + 6 H+ + 3 O2 -> 4,4-dimethylzymosterol + formate + 6 oxidized ferredoxin [iron-sulfur] cluster + 4 H2O [Nocardia farcinica, Nocardia farcinica IFM 10152]
KM: 0.0103 mM for lanosterol (FprD fusion construct F1, pH 7.0, temperature not specified in the publication) [Nocardia farcinica]; 0.0122 mM for lanosterol (wild-type, pH 7.0, temperature not specified in the publication) [Nocardia farcinica]; 0.0125 mM for lanosterol (FprD fusion construct F2, pH 7.0, temperature not specified in the publication) [Nocardia farcinica]
kcat: 0.67 s-1 for lanosterol (wild-type, pH 7.0, temperature not specified in the publication) [Nocardia farcinica]; 16.7 s-1 for lanosterol (FprD fusion construct F1, pH 7.0, temperature not specified in the publication) [Nocardia farcinica]; 21.9 s-1 for lanosterol (FprD fusion construct F2, pH 7.0, temperature not specified in the publication) [Nocardia farcinica]
kcat/KM: 50.5 mM-1 s-1 for lanosterol (wild-type, pH 7.0, temperature not specified in the publication) [Nocardia farcinica]; 1615 mM-1 s-1 for lanosterol (FprD fusion construct F1, pH 7.0, temperature not specified in the publication) [Nocardia farcinica]; 1763 mM-1 s-1 for lanosterol (FprD fusion construct F2, pH 7.0, temperature not specified in the publication) [Nocardia farcinica]
Application: synthesis (construction of an artificial self-sufficient cytochrome P450 monooxygenase by fusion of NADPH-P450 reductase FprD, CYP51, and iron-sulfur containing FprD. CYP51-FprD fusion enzymes F1 and F2 in recombinant Escherichia coli catalyze demethylation of lanosterol more efficiently, with kcat/Km values about 35fold higher compared to those of CYP51 and FprD alone) [Nocardia farcinica]

Bellamine, A.; Mangla, A.T.; Nes, W.D.; Waterman, M.R. Characterization and catalytic properties of the sterol 14alpha-demethylase from Mycobacterium tuberculosis (1999), Proc. Natl. Acad. Sci. USA, 96, 8937-8942 .
Organisms: Mycobacterium tuberculosis, Mycobacterium tuberculosis H37Rv
Protein: cyp51 (P9WPP9) [Mycobacterium tuberculosis, Mycobacterium tuberculosis H37Rv]
Substrates and products: 24,25-dihydrolanosterol + 6 reduced ferredoxin [iron-sulfur] cluster + 6 H+ + 3 O2 -> 4,4-dimethyl-5alpha-cholesta-8,14-diene-3beta-ol + formate + 6 oxidized ferredoxin [iron-sulfur] cluster + 4 H2O [Mycobacterium tuberculosis, Mycobacterium tuberculosis H37Rv]; lanosterol + 6 reduced ferredoxin [iron-sulfur] cluster + 6 H+ + 3 O2 -> 4,4-dimethylzymosterol + formate + 6 oxidized ferredoxin [iron-sulfur] cluster + 4 H2O [Mycobacterium tuberculosis, Mycobacterium tuberculosis H37Rv]; both flavodoxin and ferredoxin redox systems are able to support the enzymatic activity. Substrates require a 14alpha methyl group and a 8,9 C-C double bond [Mycobacterium tuberculosis, Mycobacterium tuberculosis H37Rv]; obtusifoliol + 6 reduced ferredoxin [iron-sulfur] cluster + 6 H+ + 3 O2 -> 4alpha-methyl-5alpha-ergost-8,14,24(28)-trien-3beta-ol + formate + 6 oxidized ferredoxin [iron-sulfur] cluster + 4 H2O [Mycobacterium tuberculosis, Mycobacterium tuberculosis H37Rv]
Cofactors: cytochrome P450 (the oxidized absolute spectrum of the purified enzyme, in the absence of substrate, shows a Soret band at 417 nm and alpha-,beta-, and delta bands at 569, 535, and 369 nm) [Mycobacterium tuberculosis]
Localisation: cytosol [Mycobacterium tuberculosis]
Subunits: x * 50000, SDS-PAGE, x * 51400, calculated from sequence [Mycobacterium tuberculosis]
Cloning: expression in Escherichia coli [Mycobacterium tuberculosis]